Expression of the NEK7/NLRP3 inflammasome pathway in patients with diabetic lower extremity arterial disease
Expression of the NEK7/NLRP3 inflammasome pathway in patients with diabetic lower extremity arterial disease. HuaiQiu Cai, et al. BMJ Open Diabetes Res Care. 2020;8(2):e001808. PMC7745315, F6

Expression of the NEK7/NLRP3 inflammasome pathway in patients with diabetic lower extremity arterial disease. ASC, apoptosis-associated speck-like proteins containing card; IL, interleukin; VSMCs, vascular smooth muscle cells.

Candidate Homo sapiens genes, from OCR of the figure and alias matching: NEK7, NLRP3, IL16
